Organism: Homo sapiens
Source: scConnect, family

Members (16):
CHRNA1, CHRNA10, CHRNA2, CHRNA3, CHRNA4, CHRNA5, CHRNA6, CHRNA7, CHRNA9, CHRNB1, CHRNB2, CHRNB3, CHRNB4, CHRND, CHRNE, CHRNG

Category: Nicotinic acetylcholine receptors